Puromycin
Chlorocebus aethiops, Comparative Toxicogenomics Database, MeSH D011691

Effects on cell and tissue processes:
- Puromycin affects cellular response to stress, in Kidney, Cell Line (PMID 22829599)
- Puromycin affects stress granule assembly, in Kidney, Cell Line (PMID 22829599)
